Organism: Klebsiella pneumoniae subsp. pneumoniae (strain ATCC 700721 / MGH 78578)

Sub-pathway: UMP from uracil
Step 1 of 1: Uracil phosphoribosyltransferase, gene upp (KPN78578_27700), UniProt A6TCB0, EC 2.4.2.9
  UMP + diphosphate = 5-phospho-alpha-D-ribose 1-diphosphate + uracil [RHEA:13017]
  Cofactors: Mg(2+)
  Regulation: Allosterically activated by GTP.
  Function: Catalyzes the conversion of uracil and 5-phospho-alpha-D-ribose 1-diphosphate (PRPP) to UMP and diphosphate.
  Evidence for the pathway: by sequence model

Sub-pathway: UMP from uridine
Step 1 of 1: Uridine kinase, gene udk (KPN78578_24760), UniProt A6TBG6, EC 2.7.1.48
  uridine + ATP = UMP + ADP + H(+) [RHEA:16825]
  cytidine + ATP = CMP + ADP + H(+) [RHEA:24674]
  Location: Cytoplasm
  Evidence for the pathway: by sequence model

Pathway: UMP biosynthesis via salvage pathway (pyrimidine metabolism) in Klebsiella pneumoniae subsp. pneumoniae (strain ATCC 700721 / MGH 78578).
